Amino acid metabolism: Asparagine metabolism in Synechococcus elongatus PCC 7942
Subsystem of iJB785, a genome-scale metabolic model of Synechococcus elongatus PCC 7942. It holds 1 reaction and 1 gene.

1. L-asparaginase, EC 3.5.1.38, 3.5.5.4, 3.5.1.1
   L-Asparagine + H2O -> L-Aspartate + Ammonium  (cytosol)
   Genes: SYNPCC7942_RS00840